MINDY3 (family with sequence similarity 188, member A)
Signalling relations curated in SPIKE. Organism: Homo sapiens.

- Interacts with: RPL8 (IP) [PMID 16169070]